1D-myo-inositol hexakisphosphate biosynthesis IV (Dictyostelium)

8 reactions in ModelSEED biochemistry, ordered through shared intermediates.

1. ATP:1D-myo-inositol 3-phosphotransferase (rxn05038): ATP + L-Inositol <=> ADP + H+ + Inositol 3-phosphate. EC 2.7.1.64; dG'0 -1.3 +/- 0.4 kcal/mol (eQuilibrator)
2. RXN-10982.c (rxn21282): ATP + Inositol 3-phosphate <=> ADP + H+ + 1D-myo-inositol (3,6)-bisphosphate. dG'0 -2.6 +/- 0.4 kcal/mol (eQuilibrator)
3. RXN-10983.c (rxn21283): ATP + 1D-myo-inositol (3,6)-bisphosphate <=> ADP + H+ + 1D-myo-inositol (3,4,6)-trisphosphate. dG'0 -4.2 +/- 0.4 kcal/mol (eQuilibrator)
4. RXN-10984.c (rxn21284): ATP + 1D-myo-inositol (3,4,6)-trisphosphate <=> ADP + H+ + Inositol 1,3,4,6-tetrakisphosphate. dG'0 -5.7 +/- 0.4 kcal/mol (eQuilibrator)
5. ATP:1D-myo-inositol-1,3,4,6-tetrakisphosphate 5-phosphotransferase (rxn02489): ATP + Inositol 1,3,4,6-tetrakisphosphate <=> ADP + H+ + Inositol 1,3,4,5,6-pentakisphosphate. EC 2.7.1.140; dG'0 -7.3 +/- 0.4 kcal/mol (eQuilibrator)
6. ATP:1D-myo-inositol 1,3,4,5,6-pentakisphosphate 2-phosphotransferase (rxn03519): ATP + Inositol 1,3,4,5,6-pentakisphosphate => ADP + H+ + Phytate. EC 2.7.1.158; dG'0 -8.8 +/- 0.4 kcal/mol (eQuilibrator)
7. 1D-myo-inositol-3-phosphate lyase (isomerizing) (rxn05072): D-glucose-6-phosphate => Inositol 3-phosphate. EC 5.5.1.4
8. 1D-myo-inositol-3-phosphate lyase (isomerizing) (rxn15668): alpha-D-Glucose 6-phosphate => Inositol 3-phosphate. EC 5.5.1.4

Classes: Phytate Biosynthesis; Cyclitol Biosynthesis; Sugar Alcohol Biosynthesis; Sugar Derivative Biosynthesis; Secondary Metabolite Biosynthesis